# Isopimpinellin
KEGG compound C02162
Also called: 5,8-Dimethoxypsoralen

## Properties
* Formula: C13H10O5
* Exact mass: 246.0528
* Mol weight: 246.21

## Reactions
* S-Adenosyl-L-methionine + 5-Hydroxyxanthotoxin <=> S-Adenosyl-L-homocysteine + Isopimpinellin (R08538, EC 2.1.1.69)
* 8-Hydroxybergapten <=> Isopimpinellin (R12892)

## Pathways
* Biosynthesis of various plant secondary metabolites (map00999)
* Biosynthesis of phenylpropanoids (map01061)
* Biosynthesis of secondary metabolites (map01110)

## Classification
* Phytochemical compounds > Phenylpropanoids > Coumarins > Furanocoumarins

## Cross-references
* CAS: 482-27-9
* PubChem: 5238
* KNApSAcK: C00000583
* NIKKAJI: J5.787H
